Reaction: trans-2-C14-CoA (MNXM5955) = 3-hydroxy-C14-CoA (MNXM6804)
Not balanced or not checked.
Compounds:
- trans-2-C14-CoA (MNXM5955; seedM:cpd16832)
- 3-hydroxy-C14-CoA (MNXM6804; seedM:cpd16769)

The same reaction in each source database:
- ModelSEED: 3-hydroxy-C14-CoA = trans-2-C14-CoA

Names: Model-specific reaction, involved in the elongation of fatty acids; Uelo_1

Source identifiers: ModelSEED rxn13163
MetaNetX MNXR151614
